ADH7 (Homo sapiens): relations recorded in HumanCyc
Pathway Commons derived these pairs by rule from the database's reactions. Any PMIDs belong to those reactions, and may not test the pair.

ADH7 catalyses a step that follows the step catalysed by CES1 [PMID 9982, 270680, 427099, 1755855, 1985938, 4504607 and 7 more]; CES2; CES4A; CES5A; LIPC; PNLIP [PMID 10769148]; RBP4 [PMID 2444024]; RETSAT.
ADH7 controls consumption of all-trans-retinol.
ADH7 controls production of all-trans-retinal.